Compound: Long-chain alcohol wax ester
KEGG compound C02434

Properties
  Formula: C2H2O2R2

Reactions
  Acyl-CoA + Long-chain alcohol <=> CoA + Long-chain alcohol wax ester (R01999, EC 2.3.1.75)

Comment
  Generic compound in reaction hierarchy

Cross-references
  PubChem: 5460
  ChEBI: 6527
